SR 11302
Homo sapiens, Comparative Toxicogenomics Database, MeSH C106195

SR 11302 results in decreased expression of mRNA:
- MMP9 (PMID 27829220)

Interactions in context:
- SR 11302 inhibits the reaction [ARSB protein affects the expression of EGFR mRNA] (PMID 29794138)
- SR 11302 inhibits the reaction [ARSB protein affects the expression of EGFR protein] (PMID 29794138)
- SR 11302 inhibits the reaction [Nicotine results in increased expression of CXCL8 mRNA] (PMID 34890707)
- SR 11302 inhibits the reaction [Nicotine results in increased secretion of CXCL8 protein] (PMID 34890707)
- SR 11302 inhibits the reaction [Nicotine results in increased expression of CYP1A1 mRNA] (PMID 34171359)
- SR 11302 inhibits the reaction [Soot results in increased expression of IL33 mRNA] (PMID 35776887)
- SR 11302 inhibits the reaction [Arsenic Trioxide results in increased expression of MMP9 mRNA] (PMID 27829220)
- SR 11302 inhibits the reaction [Arsenic Trioxide results in increased expression of MMP9 protein] (PMID 27829220)
- SR 11302 inhibits the reaction [Norepinephrine results in increased expression of MMP9 mRNA] (PMID 24929186)
- SR 11302 inhibits the reaction [[GYY 4137 results in increased abundance of Hydrogen Sulfide] inhibits the reaction [Hydrogen Peroxide results in decreased expression of SIRT3 mRNA]] (PMID 26422756)
